EC 3.5.99.6, glucosamine-6-phosphate deaminase (SABIO-RK enzyme)
Other names: 2-amino-2-deoxy-D-glucose-6-phosphate aminohydrolase (ketol isomerizing); glucosaminephosphate isomerase; glucosamine-6-phosphate isomerase; phosphoglucosaminisomerase; glucosamine phosphate deaminase; aminodeoxyglucosephosphate isomerase; phosphoglucosamine isomerase
Class: Hydrolases > Acting on carbon-nitrogen bonds, other than peptide bonds > In other compounds

Reactions measured:
- H2O + D-Glucosamine 6-phosphate <-> NH3 + D-Fructose 6-phosphate